SynGO synapse annotation of Cdh6
GO-CAM causal activity model. Organism: Mus musculus.
Rationale: Fig.4: "Cadherin-9 Mediates Trans-cellular Adhesion via Cadherins-6 and -10" - "We co-cultured neurons expressing Cdh9-smFPFLAG with neurons expressing Cdh6-smFPHA, Cdh10-smFPMYC, or both Cdh6-smFPHA and Cdh10-smFPMYC and immunostained for epitope tags and the synaptic markers vGLUT1 and PSD95. We observed co-localization of every pairwise combination of cadherins at synapses (Figures 4G-4I). "..."all three cadherins simultaneously co-localize at synaptic sites marked by juxtaposed vGLUT and PSD95 puncta (Figure 4J).". Experimental description: - Overexpression constructs: Cdh6 (mouse), Cdh9 (presumed mouse), Cdh10 (mouse) - Cell culture is of mouse: "Primary neuron cultures were prepared from P0 CD1 mouse "

Annotated activities:
1. activity of Cdh6 [cell-based assay, confocal microscopy, over expression analysis: PMID 28957665]
   occurs in: synapse (part of glutamatergic synapse (part of hippocampal formation)) [PMID 28957665]

Gene products: Cdh6